MNXR177331: RXN-8833.c

Reaction: 4-Chloronitrobenzene (MNXM14729) + H(+) (MNXM1) + NADPH (MNXM738702) = NADP(+) (MNXM5) + 1-chloro-4-nitrosobenzene (MNXM9609) + H2O (WATER)
Mass and charge balanced.
Compounds:
- 4-Chloronitrobenzene (MNXM14729; chebi:34399), C6H4ClNO2, charge 0, SMILES O=[N+]([O-])C1=CC=C(Cl)C=C1
- H(+) (MNXM1; mnx:PROTON), H, charge 1, SMILES [H+]
- NADPH (MNXM738702; chebi:57783), C21H26N7O17P3, charge -4, SMILES NC(=O)C1=CN([C@@H]2O[C@H](COP(=O)([O-])OP(=O)([O-])OC[C@H]3O[C@@H](N4C=NC5=C4N=CN=C5N)[C@H](OP(=O)([O-])[O-])[C@@H]3O)[C@@H](O)[C@H]2O)C=CC1
- NADP(+) (MNXM5; chebi:58349), C21H25N7O17P3, charge -3, SMILES NC(=O)C1=CC=C[N+]([C@@H]2O[C@H](COP(=O)([O-])OP(=O)([O-])OC[C@H]3O[C@@H](N4C=NC5=C4N=CN=C5N)[C@H](OP(=O)([O-])[O-])[C@@H]3O)[C@@H](O)[C@H]2O)=C1
- 1-chloro-4-nitrosobenzene (MNXM9609; metacycM:CPD-9155), C6H4ClNO, charge 0, SMILES O=NC1=CC=C(Cl)C=C1
- H2O (WATER; mnx:WATER), H2O, charge 0, SMILES [H]O[H]

The same reaction in each source database:
- MetaCyc RXN-18438: 1-chloro-4-nitrosobenzene + NADP+ + H2O <= 1-chloro-4-nitrobenzene + NADPH + H+
- ModelSEED rxn25180 (RXN-8833.c): NADPH + H+ + 4-Chloronitrobenzene = H2O + NADP + 1-chloro-4-nitrosobenzene
